Dishevelled phosphorylation, subcellular localization and multimerization regulate its role in early embryogenesis
Dishevelled phosphorylation, subcellular localization and multimerization regulate its role in early embryogenesis. Ute Rothbächer, et al. EMBO J. 2000 Mar 1;19(5):1010-1022. PMC305640, F9

Fig. 9. Model of Xdsh domains mediating Wnt signaling and its role at the membrane. Wnt signaling components and the putative transducing domains in Xdsh are indicated in dark gray; the membrane translocation domain of Xdsh, the incoming putative tissue polarity signal as well as possible effects are depicted in light gray. Specific Wnt molecules bind and trigger the Frizzled receptors to transmit their respective intracellular signals (A or B, or both). Xdsh integrates different signals from Frizzled receptors and mediates a β–catenin-dependent pathway (A, dark gray) and a tissue polarity-like pathway (B, light gray), or both. Xdsh is modified via a kinase (P*). The DEP domain regions mediate the Xdsh accumulation at the membrane, which may lead to the regulation of G-protein signaling and Rho-mediated cytoskeletal rearrangements. The DIX region and the small N-DEP stretch of Xdsh may be brought into proximity by the PDZ domain and act in concert to transduce the Wnt signaling cascade that leads to β–catenin accumulation and nuclear signaling necessary for axis formation. Newly discovered Xdsh-interacting molecules (CKIɛ, axin, GBP and, indirectly, GSK-3) are indicated near the interacting Xdsh region.
